Text mining of the figure suggests these Homo sapiens genes: ALG13, ALG1, DOLK, DPAGT1, ALG3, ALG6, ALG10, POT1

Caption: a Comparison of ER-based biosynthesis of dolichylpyrophosphate-linked oligosaccharides and the GLYCO-BUILD pipeline that uses phytol as a lipid carrier. Eukaryotic enzyme names and the required donor substrates are displayed on gray background. Note that DOLK was formerly termed SEC59. Enzymes and donor substrates for the GLYCO-BUILD pipeline are shown on a yellow background. Rectangular boxes indicate that the enzyme homolog reported above is able to process phytyl-linked acceptor substrate (orange) and phytyl- or phytanyl-linked donor substrate (purple and green, respectively). b Structures of lipid carriers. Dolichol is used in the N-glycosylation pathway of eukaryotes and archaea. Phytol is a diterpene alcohol containing 20 carbons, with the first isoprene unit unsaturated. Phytanol is a fully saturated 20-carbon-long diterpene alcohol. c GLYCO-BUILD can be used to synthesize hybrid glycans in vitro, circumventing the in vivo pathway of oligomannose build-up and trimming. d GLYCO-BUILD encompasses two steps: glycan synthesis (yellow-shaded) and glycan transfer (blue-shaded). Transfer of the pre-assembled glycans onto glycopeptides and glycoproteins is accomplished using the single-subunit eukaryotic oligosaccharyltransferases TbSTT3A and TbSTT3B. The yellow star in (d) represents an N-terminal fluorophore that facilitates glycoconjugate detection. The asparagine residue that is glycosylated is indicated in red. Glycan products belong to four different categories of interest (pink-shaded). In (a, c, d), names in magenta correspond to recombinant enzymes distinct from those reported in the literature (cyan). Glycan structures are depicted using the SNFG (Symbol Nomenclature for Glycans) system
Paper: GLYCO-BUILD: an enzymatic pipeline for the synthesis of peptides carrying eukaryotic N-glycans. Lorenzo Rossi, et al. Nat Commun. 2026;17(NA). PMC12796225, F1
Pathway figure: GLYCO-BUILD pipeline
